SELL: innate immunity interactions
Curated in InnateDB. Organism: Homo sapiens.

GRB2 interacts with SELL (physical association). affinity chromatography technology, PMID 8986819; coimmunoprecipitation, T cell, PMID 8986819
PRKCI interacts with SELL (physical association). pull down, T cell, T-lymphocyte cell line, PMID 15192100
PRKCQ interacts with SELL (physical association). pull down, T cell, T-lymphocyte cell line, PMID 15192100
SELL interacts with Emcn (physical association). coimmunoprecipitation, lymph node, PMID 15249540
SELL interacts with Ezr (physical association). affinity chromatography technology, lymphocyte, lymph node, PMID 11706008
SELL interacts with Msn (physical association). affinity chromatography technology, lymphocyte, lymph node, PMID 11706008
SELL interacts with PRKCA (physical association). coimmunoprecipitation, T cell, T-lymphocyte cell line, PMID 15192100; affinity chromatography technology, PMID 15192100
SELL interacts with SELE (physical association). affinity chromatography technology, PMID 9024699; coimmunoprecipitation, mature neutrophil, peripheral blood, PMID 9024699
VCAN interacts with SELL (physical association). coimmunoprecipitation, epithelial cell, renal cell carcinoma cell line, PMID 10221651; solid phase assay, epithelial cell, renal cell carcinoma cell line, PMID 10950950